MIR92B: innate immunity interactions
Curated in InnateDB. Organism: Homo sapiens.

- MIR92B interacts with EGR1 (physical association; MIR92B dna). chromatin immunoprecipitation assay, lymphocyte, chronic myeloid leukemia cell line, PMID 20811575